L-homocysteine biosynthesis in Pneumocystis carinii

Class: Amino-acid biosynthesis

Sub-pathway: L-homocysteine from S-adenosyl-L-homocysteine
Step 1 of 1: Adenosylhomocysteinase, gene SAHH, UniProt Q12663, EC 3.13.2.1
  S-adenosyl-L-homocysteine + H2O = L-homocysteine + adenosine [RHEA:21708]
  Cofactors: NAD(+)
